Compound: Helminthosporoside A
KEGG compound C09679

## Properties
- Formula: C39H64O22
- Exact mass: 884.3889
- Mol weight: 884.91

## Classification
- Phytochemical compounds > Terpenoids > Sesquiterpenoids (C15) > Others

## Cross-references
- CAS: 86413-81-2
- PubChem: 11869
- ChEBI: 5649
- KNApSAcK: C00003142
- NIKKAJI: J147.298D
